Organism: Homo sapiens
Source: UniProt keyword, keyword

Members (93):
ADAMTS9, ARCN1, ARF1, ARF3, ARF4, ARF5, ARFGAP1, ARFGAP2, ARFGAP3, ARL17A, BCAP29, BCAP31, BET1, BLZF1, BNIP1, CAMLG, CNIH1, CNIH4, COPA, COPB1, COPB2, COPE, COPG1, COPG2, COPZ1, COPZ2, CUL3, ERGIC1, ERGIC2, ERGIC3, GOSR1, KDELR1, KDELR2, KDELR3, KLHL12, LMAN1, MCFD2, MIA3, MPPE1, NAPA, NAPB, NAPG, PREB, RAB1A, RAB2A, RAB2B, RAB6A, RAB6B, RINT1, RTN3
SAR1A, SAR1B, SCFD1, SCYL1, SEC13, SEC16A, SEC16B, SEC22A, SEC22B, SEC22C, SEC23A, SEC23B, SEC24A, SEC24B, SEC24C, SEC24D, SEC31A, SEC31B, STX17, STX18, TFG, TMED10, TMED2, TRAPPC1, TRAPPC10, TRAPPC11, TRAPPC12, TRAPPC2, TRAPPC2B, TRAPPC2L, TRAPPC3, TRAPPC3L, TRAPPC4, TRAPPC5, TRAPPC6A, TRAPPC8, USE1, USO1, YIF1A, YIPF5, YKT6, ZFPL1, ZW10

Category: ER-Golgi transport